# MPE1

Organism: Saccharomyces cerevisiae S288C
Source: Gene Ontology annotations (SGD)

Targets (1):
- YSH1 (S000004267), cleavage polyadenylation factor subunit YSH1: target of ubiquitin protein ligase activity, mutant phenotype, PMID 32009536

Regulator gene: S000001542, cleavage polyadenylation factor subunit MPE1
